IL2RB (Homo sapiens): relations recorded in PhosphoSitePlus

IL2RB has its phosphorylation controlled by LCK [PMID 1460037, 2047859, 8440263, 10214954, 10602027, 12200137 and 4 more]; MAPK1 [PMID 26152718]; MAPK3 [PMID 26152718].
IL2RB has its state changed by LCK [PMID 1460037, 2000405, 2047859, 8119884, 8294403, 8440263 and 8 more].